N(7)-methylguanine-tRNA biosynthesis in Nitrobacter winogradskyi (strain ATCC 25391 / DSM 10237 / CIP 104748 / NCIMB 11846 / Nb-255)

Class: tRNA modification

Member: tRNA (guanine-N(7)-)-methyltransferase, gene trmB (Nwi_0020), UniProt Q3SWQ3, EC 2.1.1.33
  guanosine(46) in tRNA + S-adenosyl-L-methionine = N(7)-methylguanosine(46) in tRNA + S-adenosyl-L-homocysteine [RHEA:42708]
  Function: Catalyzes the formation of N(7)-methylguanine at position 46 (m7G46) in tRNA.
  Evidence for the pathway: by sequence model
